Gene transcription in key nutrient metabolic pathways involved in lipid synthesis between L
RNA-Seq and UHPLC-Q-TOF/MS Based Lipidomics Study in Lysiphlebia japonica. Xueke Gao, et al. Sci Rep. 2018;8:7802. PMC5958133, F6

Gene transcription in key nutrient metabolic pathways involved in lipid synthesis between L. japonica pupae and 3-days-old larvae. Selected genes involved in KEGG lipid synthesis with indications of quantified lipid classes and genes significantly regulated during pupation. Red and green colors indicate up- and down-regulated gene expression, respectively. Log10 of the gene expression in RefSeq are shown in larvae (left) and pupae (right). Genes in the glycolytic pathway and TCA cycle were also selected, as they stimulate TAG synthesis pathways in larvae. fbpa, fructose 1,6-bisphosphate aldolase; dlat, dihydrolipoamide acetyltransferase component of pyruvate dehydrogenase; pgam, phosphoglycerate mutase. *The genes which FPKM were below 1, it was too low for comparison.

Possible Homo sapiens genes, matched automatically to the figure's text: GAPDH, AGPAT1, AGPAT2, DLAT, SCD, FAS
